Arsenic (part 3 of 6)
Rattus norvegicus, Comparative Toxicogenomics Database, MeSH D001151

- [sodium arsenite results in increased abundance of Arsenic] which affects the localization of SLC2A2 protein (PMID 39657381)
- [Arsenic co-treated with Lead] results in increased activity of SLC5A1 protein (PMID 22354675)
- Grape Seed Extract inhibits the reaction [Arsenic results in increased expression of SMAD2 protein modified form] (PMID 24348802)
- Grape Seed Extract inhibits the reaction [Arsenic results in increased expression of SMAD3 protein modified form] (PMID 24348802)
- [sodium arsenite results in increased abundance of Arsenic] which results in decreased expression of SOD1 mRNA (PMID 33171135)
- [sodium arsenite results in increased abundance of Arsenic] which results in increased expression of SOD1 mRNA (PMID 33127376, 36757007)
- [sodium arsenite results in increased abundance of Arsenic] which results in decreased expression of SOD2 mRNA (PMID 33171135)
- [sodium arsenite results in increased abundance of Arsenic] which results in increased expression of SOD2 mRNA (PMID 33127376)
- [sodium arsenite results in increased abundance of Arsenic] which results in decreased expression of SPACA1 mRNA (PMID 38798119)
- [sodium arsenite results in increased abundance of Arsenic] which results in decreased expression of SPEM1 mRNA (PMID 38798119)
- [sodium arsenite results in increased abundance of Arsenic] which results in decreased expression of SPEM1 protein (PMID 38798119)
- [[sodium arsenite results in increased abundance of Arsenic] co-treated with [Sodium Fluoride results in increased abundance of Fluorides]] results in increased expression of SQSTM1 mRNA (PMID 31844926)
- [[sodium arsenite results in increased abundance of Arsenic] co-treated with [Sodium Fluoride results in increased abundance of Fluorides]] results in increased expression of SQSTM1 protein (PMID 31844926)
- [sodium arsenite results in increased abundance of Arsenic] which results in increased expression of SQSTM1 mRNA (PMID 31844926)
- [sodium arsenite results in increased abundance of Arsenic] which results in increased expression of SQSTM1 protein (PMID 31844926)
- fisetin inhibits the reaction [Arsenic results in decreased expression of STAR mRNA] (PMID 36813806)
- [sodium arsenite results in increased abundance of Arsenic] which results in increased expression of STING1 protein (PMID 39693001)
- Grape Seed Extract inhibits the reaction [Arsenic results in increased expression of TGFB1 mRNA] (PMID 24348802)
- Grape Seed Extract inhibits the reaction [Arsenic results in increased expression of TGFB1 protein] (PMID 24348802)
- [Curcumin co-treated with Chitosan analog] inhibits the reaction [Arsenic results in decreased expression of TH protein] (PMID 22704994)
- Acetylcysteine inhibits the reaction [[sodium arsenite results in increased abundance of Arsenic] which results in increased expression of TNF protein] (PMID 32402895)
- Arsenic inhibits the reaction [Lipopolysaccharides results in increased secretion of TNF protein] (PMID 7537211)
- [calcium arsenate results in increased abundance of Arsenic] which results in increased secretion of TNF protein (PMID 7537211)
- diallyl trisulfide inhibits the reaction [Arsenic results in increased expression of TNF protein] (PMID 25062976)
- Grape Seed Extract inhibits the reaction [Arsenic results in increased expression of TNF protein] (PMID 24348802)
- [Lead co-treated with Cadmium co-treated with Mercury co-treated with Arsenic] results in increased expression of TNF protein (PMID 37676925)
- nobiletin inhibits the reaction [Arsenic results in increased expression of TNF protein] (PMID 36850985)
- [Selenium co-treated with Zinc] inhibits the reaction [[Lead co-treated with Cadmium co-treated with Mercury co-treated with Arsenic] results in increased expression of TNF protein] (PMID 37676925)
- Selenium inhibits the reaction [[Lead co-treated with Cadmium co-treated with Mercury co-treated with Arsenic] results in increased expression of TNF protein] (PMID 37676925)
- [sodium arsenite results in increased abundance of Arsenic] which results in increased expression of TNF mRNA (PMID 36822304)
- [sodium arsenite results in increased abundance of Arsenic] which results in increased expression of TNF protein (PMID 32402895)
- Succimer inhibits the reaction [[sodium arsenite results in increased abundance of Arsenic] which results in increased expression of TNF protein] (PMID 32402895)
- Zinc inhibits the reaction [[Lead co-treated with Cadmium co-treated with Mercury co-treated with Arsenic] results in increased expression of TNF protein] (PMID 37676925)
- zingerone inhibits the reaction [[sodium arsenite results in increased abundance of Arsenic] which results in increased expression of TNF mRNA] (PMID 36822304)
- [sodium arsenite results in increased abundance of Arsenic] which results in increased expression of TNNI3 protein (PMID 37906532)
- sulforaphane inhibits the reaction [[sodium arsenite results in increased abundance of Arsenic] which results in increased expression of TNNI3 protein] (PMID 37906532)
- [sodium arsenite results in increased abundance of Arsenic] which results in increased expression of TNP1 mRNA (PMID 38798119)
- Acetylcysteine inhibits the reaction [[sodium arsenite results in increased abundance of Arsenic] which results in increased expression of TP53 mRNA] (PMID 32402895)
- [sodium arsenite results in increased abundance of Arsenic] which results in increased expression of TP53 mRNA (PMID 31542844, 32402895)
- Succimer inhibits the reaction [[sodium arsenite results in increased abundance of Arsenic] which results in increased expression of TP53 mRNA] (PMID 32402895)
- [Curcumin co-treated with Chitosan analog] inhibits the reaction [Arsenic results in decreased expression of TPH1 protein] (PMID 22704994)
- [Buthionine Sulfoximine co-treated with Arsenic] results in increased expression of TRX2 mRNA (PMID 36528894)
- [Buthionine Sulfoximine co-treated with Arsenic] results in increased expression of TRX2 protein (PMID 36528894)
- [Cadmium co-treated with Lead co-treated with Arsenic co-treated with Mercury co-treated with Chromium co-treated with Nickel] affects the expression of TSHB protein (PMID 38797200)
- [Buthionine Sulfoximine co-treated with Arsenic] results in increased expression of TXN1 protein (PMID 36528894)
- Buthionine Sulfoximine promotes the reaction [Arsenic results in increased expression of TXN1 mRNA] (PMID 36528894)
- [Buthionine Sulfoximine co-treated with Arsenic] results in increased expression of TXNRD1 protein (PMID 36528894)
- Buthionine Sulfoximine promotes the reaction [Arsenic results in increased expression of TXNRD1 mRNA] (PMID 36528894)
- [Buthionine Sulfoximine co-treated with Arsenic] results in increased expression of TXNRD2 mRNA (PMID 36528894)
- [sodium arsenite results in increased abundance of Arsenic] which results in decreased expression of VEGFA protein (PMID 33904385)
- ferulic acid inhibits the reaction [[sodium arsenite results in increased abundance of Arsenic] which results in decreased expression of VIM protein] (PMID 31584213)
- [sodium arsenite results in increased abundance of Arsenic] which results in decreased expression of VIM protein (PMID 31584213)
- [sodium arsenite results in increased abundance of Arsenic] which results in decreased expression of ZMYND10 mRNA (PMID 38798119)
- [sodium arsenite results in increased abundance of Arsenic] which results in decreased expression of ZMYND10 protein (PMID 38798119)
- [sodium arsenite results in increased abundance of Arsenic] which results in decreased expression of ZMYND15 mRNA (PMID 38798119)

Effects on cell and tissue processes:
- [sodium arsenite results in increased abundance of Arsenic] which affects acetylcholine metabolic process, in Cerebral Cortex (PMID 29233033)
- [sodium arsenite results in increased abundance of Arsenic] which affects acetylcholine metabolic process, in Cerebellum (PMID 29233033)
- [sodium arsenite results in increased abundance of Arsenic] which affects acetylcholine metabolic process, in Hippocampus (PMID 29233033)
- [[sodium arsenite results in increased abundance of Arsenic] which affects acetylcholine metabolic process] which results in increased abundance of Acetylcholine, in Cerebral Cortex (PMID 29233033)
- [[sodium arsenite results in increased abundance of Arsenic] which affects acetylcholine metabolic process] which results in increased abundance of Acetylcholine, in Cerebellum (PMID 29233033)
- [[sodium arsenite results in increased abundance of Arsenic] which affects acetylcholine metabolic process] which results in increased abundance of Acetylcholine, in Hippocampus (PMID 29233033)
- Vitamin E inhibits the reaction [[[sodium arsenite results in increased abundance of Arsenic] which affects acetylcholine metabolic process] which results in increased abundance of Acetylcholine], in Cerebral Cortex (PMID 29233033)
- Vitamin E inhibits the reaction [[[sodium arsenite results in increased abundance of Arsenic] which affects acetylcholine metabolic process] which results in increased abundance of Acetylcholine], in Cerebellum (PMID 29233033)
- Vitamin E inhibits the reaction [[[sodium arsenite results in increased abundance of Arsenic] which affects acetylcholine metabolic process] which results in increased abundance of Acetylcholine], in Hippocampus (PMID 29233033)
- [zinc chloride results in increased abundance of Zinc] inhibits the reaction [[[sodium arsenite results in increased abundance of Arsenic] which affects acetylcholine metabolic process] which results in increased abundance of Acetylcholine], in Cerebral Cortex (PMID 29233033)
- [zinc chloride results in increased abundance of Zinc] inhibits the reaction [[[sodium arsenite results in increased abundance of Arsenic] which affects acetylcholine metabolic process] which results in increased abundance of Acetylcholine], in Cerebellum (PMID 29233033)
- [zinc chloride results in increased abundance of Zinc] inhibits the reaction [[[sodium arsenite results in increased abundance of Arsenic] which affects acetylcholine metabolic process] which results in increased abundance of Acetylcholine], in Hippocampus (PMID 29233033)
- [sodium arsenite results in increased abundance of Arsenic] which results in increased acid phosphatase activity, in Brain (PMID 35307918)
- Arsenic results in decreased aerobic respiration, in Mitochondria, Liver (PMID 24295472)
- Ascorbic Acid inhibits the reaction [Arsenic results in decreased aerobic respiration], in Mitochondria, Liver (PMID 24295472)
- diallyl trisulfide inhibits the reaction [Arsenic results in decreased aerobic respiration], in Mitochondria, Liver (PMID 24295472)
- Arsenic results in increased alkaline phosphatase activity, in Serum (PMID 25062976, 30324125)
- Bosentan inhibits the reaction [[sodium arsenite results in increased abundance of Arsenic] which results in increased alkaline phosphatase activity], in Serum (PMID 33026618)
- diallyl trisulfide inhibits the reaction [Arsenic results in increased alkaline phosphatase activity], in Serum (PMID 25062976)
- Plant Extracts inhibits the reaction [Arsenic results in increased alkaline phosphatase activity], in Serum (PMID 30324125)
- [sodium arsenite results in increased abundance of Arsenic] which results in decreased alkaline phosphatase activity, in Brain (PMID 35307918)
- [sodium arsenite results in increased abundance of Arsenic] which results in increased alkaline phosphatase activity, in Serum (PMID 33026618)
- [sodium arsenite results in increased abundance of Arsenic] which results in increased apoptotic chromosome condensation, in Kidney (PMID 36822304)
- [sodium arsenite results in increased abundance of Arsenic] which results in increased apoptotic chromosome condensation, in CA3 Region, Hippocampal (PMID 39693001)
- zingerone inhibits the reaction [[sodium arsenite results in increased abundance of Arsenic] which results in increased apoptotic chromosome condensation], in Kidney (PMID 36822304)
- Arsenic results in increased apoptotic process, in Kidney Tubules, Proximal, Cells (PMID 24212999)
- Arsenic results in increased apoptotic process, in CA1 Region, Hippocampal (PMID 23600209)
- Arsenic results in increased apoptotic process, in CA3 Region, Hippocampal (PMID 23600209, 39693001)
- [sodium arsenite results in increased abundance of Arsenic] which results in increased apoptotic process, in Heart (PMID 37906532)
- sulforaphane inhibits the reaction [[sodium arsenite results in increased abundance of Arsenic] which results in increased apoptotic process], in Heart (PMID 37906532)
- Ellagic Acid inhibits the reaction [[sodium arsenite results in increased arsenite transport] which results in increased import of Arsenic], in Testis (PMID 29864931)
- [sodium arsenite results in increased arsenite transport] which results in increased import of Arsenic, in Testis (PMID 29864931)
- [sodium arsenite results in increased abundance of Arsenic] which results in increased astrocyte activation, in CA3 Region, Hippocampal (PMID 39693001)
- [[sodium arsenite results in increased abundance of Arsenic] which results in increased astrocyte activation] which results in increased expression of GFAP protein, in CA3 Region, Hippocampal (PMID 39693001)
- [[sodium arsenite results in increased abundance of Arsenic] which results in increased astrocyte activation] which results in increased expression of NOS2 protein, in CA3 Region, Hippocampal (PMID 39693001)
- [Arsenic co-treated with Cadmium co-treated with Lead] results in decreased astrocyte development, in Cerebellum, Astrocytes (PMID 20829427)
- [Arsenic co-treated with Cadmium co-treated with Lead] results in decreased astrocyte development, in Cerebral Cortex, Astrocytes (PMID 20829427)
- Arsenic results in decreased ATP-dependent activity, in Liver (PMID 25062976)
- diallyl trisulfide inhibits the reaction [Arsenic results in decreased ATP-dependent activity], in Liver (PMID 25062976)
- [sodium arsenate results in increased abundance of Arsenic] inhibits the reaction [Sodium Fluoride results in decreased ATP-dependent activity], in Liver (PMID 36947368)
- [sodium arsenate results in increased abundance of Arsenic] which results in decreased ATP-dependent activity, in Liver (PMID 36947368)
- [Sodium Fluoride co-treated with [sodium arsenate results in increased abundance of Arsenic]] results in decreased ATP-dependent activity, in Liver (PMID 36947368)
- Sodium Fluoride inhibits the reaction [[sodium arsenate results in increased abundance of Arsenic] which results in decreased ATP-dependent activity], in Liver (PMID 36947368)
- Arsenic affects ATP metabolic process, in Hepatocytes, Intracellular Space (PMID 25062976)
- [Arsenic affects ATP metabolic process] which results in decreased abundance of Adenosine Triphosphate, in Hepatocytes, Intracellular Space (PMID 25062976)
- diallyl trisulfide inhibits the reaction [[Arsenic affects ATP metabolic process] which results in decreased abundance of Adenosine Triphosphate], in Hepatocytes, Intracellular Space (PMID 25062976)
- ferulic acid inhibits the reaction [[[sodium arsenite results in increased abundance of Arsenic] which affects ATP metabolic process] which results in decreased abundance of Adenosine Triphosphate], in Myocardium, Intracellular Space (PMID 31584213)
- [sodium arsenite results in increased abundance of Arsenic] which affects ATP metabolic process, in Myocardium, Intracellular Space (PMID 31584213)
- [[sodium arsenite results in increased abundance of Arsenic] which affects ATP metabolic process] which results in decreased abundance of Adenosine Triphosphate, in Myocardium, Intracellular Space (PMID 31584213)
- [sodium arsenite results in increased abundance of Arsenic] which results in increased autophagosome assembly, in Kidney (PMID 31844926)
- mecobalamin inhibits the reaction [[sodium arsenite results in increased abundance of Arsenic] which results in decreased behavioral response to pain], in Foot (PMID 33739591)
- [sodium arsenite results in increased abundance of Arsenic] which results in decreased behavioral response to pain, in Foot (PMID 33739591)
- [Arsenic co-treated with Cadmium co-treated with Lead] results in decreased brain development, in Brain (PMID 20829427)
- Apigenin inhibits the reaction [[[Arsenic Trioxide results in increased abundance of Arsenic] which results in decreased catalase activity] which results in decreased activity of CAT protein], in PC12 Cells (PMID 37730986)
- [Arsenic Trioxide results in increased abundance of Arsenic] which results in decreased catalase activity, in PC12 Cells (PMID 37730986)
- [[Arsenic Trioxide results in increased abundance of Arsenic] which results in decreased catalase activity] which results in decreased activity of CAT protein, in PC12 Cells (PMID 37730986)
- [[sodium arsenite results in increased abundance of Arsenic] which co-treated with Zinc deficiency] results in increased cell death, in Insulin-Secreting Cells, Cell Line, Tumor (PMID 31542844)
- [sodium arsenite results in increased abundance of Arsenic] which results in decreased cell differentiation, in Liver, Capillaries, Endothelial Cells (PMID 37999580)
- [[sodium arsenite results in increased abundance of Arsenic] which results in decreased cell differentiation] which results in increased expression of PECAM1 protein, in Liver, Capillaries, Endothelial Cells (PMID 37999580)
- [sodium arsenite results in increased abundance of Arsenic] which results in increased cell population proliferation, in Prostate (PMID 38909693)
- Apigenin inhibits the reaction [[Arsenic Trioxide results in increased abundance of Arsenic] which results in decreased cellular metabolic process], in PC12 Cells (PMID 37730986)
- [Arsenic Trioxide results in increased abundance of Arsenic] which results in decreased cellular metabolic process, in PC12 Cells (PMID 37730986)
- [sodium arsenite results in increased abundance of Arsenic] promotes the reaction [Zinc deficiency results in decreased cellular metabolic process], in Insulin-Secreting Cells, Cell Line, Tumor (PMID 31542844)
- [sodium arsenite results in increased abundance of Arsenic] which results in decreased cellular metabolic process, in Insulin-Secreting Cells, Cell Line, Tumor (PMID 31542844)
- [sodium arsenite results in increased abundance of Arsenic] which results in decreased cellular metabolic process, in Astrocytes, Cells, Cultured (PMID 39693001)
- Acetylcysteine inhibits the reaction [[sodium arsenite results in increased abundance of Arsenic] which results in increased cellular response to DNA damage stimulus], in Uterus (PMID 32402895)
- Arsenic results in increased cellular response to DNA damage stimulus, in Lymphocytes (PMID 30324125)
- Plant Extracts inhibits the reaction [Arsenic results in increased cellular response to DNA damage stimulus], in Lymphocytes (PMID 30324125)
- [sodium arsenite results in increased abundance of Arsenic] which results in increased cellular response to DNA damage stimulus, in Uterus (PMID 32402895)
- Arsenic affects cholesterol metabolic process, in Plasma (PMID 36813806)
- [Arsenic affects cholesterol metabolic process] which results in increased abundance of Cholesterol, in Plasma (PMID 36813806)
- fisetin inhibits the reaction [[Arsenic affects cholesterol metabolic process] which results in increased abundance of Cholesterol], in Plasma (PMID 36813806)
- [sodium arsenite results in increased abundance of Arsenic] which affects cholesterol metabolic process, in Heart (PMID 37906532)
- [[sodium arsenite results in increased abundance of Arsenic] which affects cholesterol metabolic process] which results in decreased abundance of Cholesterol, HDL, in Heart (PMID 37906532)
- [[sodium arsenite results in increased abundance of Arsenic] which affects cholesterol metabolic process] which results in increased abundance of Cholesterol, in Heart (PMID 37906532)
- [[sodium arsenite results in increased abundance of Arsenic] which affects cholesterol metabolic process] which results in increased abundance of Cholesterol, LDL, in Heart (PMID 37906532)
- [sodium arsenite results in increased abundance of Arsenic] which results in increased cholesterol metabolic process, in Testis (PMID 33127376)
- [[sodium arsenite results in increased abundance of Arsenic] which results in increased cholesterol metabolic process] which results in increased abundance of Cholesterol, in Testis (PMID 33127376)
- sulforaphane inhibits the reaction [[[sodium arsenite results in increased abundance of Arsenic] which affects cholesterol metabolic process] which results in decreased abundance of Cholesterol, HDL], in Heart (PMID 37906532)
- sulforaphane inhibits the reaction [[[sodium arsenite results in increased abundance of Arsenic] which affects cholesterol metabolic process] which results in increased abundance of Cholesterol], in Heart (PMID 37906532)
- sulforaphane inhibits the reaction [[[sodium arsenite results in increased abundance of Arsenic] which affects cholesterol metabolic process] which results in increased abundance of Cholesterol, LDL], in Heart (PMID 37906532)
- Acetylcysteine inhibits the reaction [[[sodium arsenite results in increased abundance of Arsenic] which affects cobalamin metabolic process] which results in decreased abundance of Vitamin B 12], in Serum (PMID 32402895)
- [sodium arsenite results in increased abundance of Arsenic] which affects cobalamin metabolic process, in Serum (PMID 32402895)
- [[sodium arsenite results in increased abundance of Arsenic] which affects cobalamin metabolic process] which results in decreased abundance of Vitamin B 12, in Serum (PMID 32402895)
- Succimer inhibits the reaction [[[sodium arsenite results in increased abundance of Arsenic] which affects cobalamin metabolic process] which results in decreased abundance of Vitamin B 12], in Serum (PMID 32402895)
- [Arsenic co-treated with Cadmium co-treated with Lead] results in decreased cognition, in Brain (PMID 25288670)
- Arsenic inhibits the reaction [[sodium arsenite results in increased abundance of Arsenic] which results in increased collagen fibril organization], in Kidney (PMID 33026618)
- [sodium arsenite results in increased abundance of Arsenic] which results in increased collagen fibril organization, in Kidney (PMID 33026618)
- [sodium arsenite results in increased abundance of Arsenic] which results in increased collagen fibril organization, in Liver (PMID 37999580)
- [[sodium arsenite results in increased abundance of Arsenic] which results in increased collagen fibril organization] which results in increased expression of COL1A1 protein, in Liver (PMID 37999580)
- Arsenic results in increased corticosterone secretion, in Serum (PMID 24218149)
- ferulic acid inhibits the reaction [[sodium arsenite results in increased abundance of Arsenic] which results in increased creatine kinase activity], in Serum (PMID 31584213)
- [sodium arsenite results in increased abundance of Arsenic] which results in increased creatine kinase activity, in Serum (PMID 31584213)
- Acetylcysteine inhibits the reaction [[[sodium arsenite results in increased abundance of Arsenic] which affects creatinine metabolic process] which results in increased abundance of Creatine], in Serum (PMID 32402895)
- Arsenic affects creatinine metabolic process, in Kidney, Plasma (PMID 32270456)
- [Arsenic affects creatinine metabolic process] which results in increased abundance of Creatine, in Kidney, Plasma (PMID 32270456)
- [Arsenic co-treated with quinalphos] affects creatinine metabolic process, in Kidney, Plasma (PMID 32270456)
- [[Arsenic co-treated with quinalphos] affects creatinine metabolic process] which results in decreased abundance of Creatinine, in Kidney, Plasma (PMID 32270456)
- Arsenic results in decreased creatinine metabolic process, in Plasma (PMID 24348802)
- [Arsenic results in decreased creatinine metabolic process] which results in increased abundance of Creatinine, in Plasma (PMID 24348802)
- Bosentan inhibits the reaction [[[sodium arsenite results in increased abundance of Arsenic] which affects creatinine metabolic process] which results in increased abundance of Creatinine], in Serum (PMID 33026618)
- Grape Seed Extract inhibits the reaction [Arsenic results in decreased creatinine metabolic process], in Plasma (PMID 24348802)
- Grape Seed Extract inhibits the reaction [[Arsenic results in decreased creatinine metabolic process] which results in increased abundance of Creatinine], in Plasma (PMID 24348802)
- [sodium arsenite results in increased abundance of Arsenic] which affects creatinine metabolic process, in Serum (PMID 32402895, 33026618, 36822304)
- [[sodium arsenite results in increased abundance of Arsenic] which affects creatinine metabolic process] which results in increased abundance of Creatine, in Serum (PMID 32402895)
- [[sodium arsenite results in increased abundance of Arsenic] which affects creatinine metabolic process] which results in increased abundance of Creatinine, in Serum (PMID 33026618, 36822304)
- Succimer inhibits the reaction [[[sodium arsenite results in increased abundance of Arsenic] which affects creatinine metabolic process] which results in increased abundance of Creatine], in Serum (PMID 32402895)
- zingerone inhibits the reaction [[[sodium arsenite results in increased abundance of Arsenic] which affects creatinine metabolic process] which results in increased abundance of Creatinine], in Serum (PMID 36822304)
- [sodium arsenite results in increased abundance of Arsenic] which results in decreased dendrite arborization, in Hippocampus, Neurons (PMID 35993674)
- mecobalamin inhibits the reaction [[sodium arsenite results in increased abundance of Arsenic] which results in decreased detection of mechanical stimulus involved in sensory perception of pain], in Foot (PMID 33739591)
- [sodium arsenite results in increased abundance of Arsenic] which results in decreased detection of mechanical stimulus involved in sensory perception of pain, in Foot (PMID 33739591)
- Arsenic results in increased detection of oxidative stress, in Liver (PMID 20587388, 25062976)
- Arsenic results in increased detection of oxidative stress, in Testis (PMID 36813806)
- [Arsenic results in increased detection of oxidative stress] which results in increased abundance of Reactive Oxygen Species, in Testis (PMID 36813806)
- [Arsenic results in increased detection of oxidative stress] which results in increased abundance of Thiobarbituric Acid Reactive Substances, in Testis (PMID 36813806)
- [Arsenic results in increased detection of oxidative stress] which results in increased abundance of Thiobarbituric Acid Reactive Substances, in Liver (PMID 25062976)
- [Arsenic results in increased detection of oxidative stress] which results in increased lipid oxidation, in Liver (PMID 25062976)
- [Arsenic results in increased detection of oxidative stress] which results in increased protein oxidation, in Liver (PMID 25062976)
- fisetin inhibits the reaction [[Arsenic results in increased detection of oxidative stress] which results in increased abundance of Reactive Oxygen Species], in Testis (PMID 36813806)
- fisetin inhibits the reaction [[Arsenic results in increased detection of oxidative stress] which results in increased abundance of Thiobarbituric Acid Reactive Substances], in Testis (PMID 36813806)
- Melatonin inhibits the reaction [[sodium arsenite results in increased abundance of Arsenic] which results in increased detection of oxidative stress], in Aorta (PMID 35598369)
- Melatonin inhibits the reaction [[[sodium arsenite results in increased abundance of Arsenic] which results in increased detection of oxidative stress] which results in decreased abundance of Glutathione], in Liver (PMID 38229313)
- Melatonin inhibits the reaction [[[sodium arsenite results in increased abundance of Arsenic] which results in increased detection of oxidative stress] which results in increased abundance of Malondialdehyde], in Liver (PMID 38229313)
- Selenium inhibits the reaction [Arsenic results in increased detection of oxidative stress], in Liver (PMID 20587388)
- [sodium arsenite results in increased abundance of Arsenic] which results in increased detection of oxidative stress, in Kidney (PMID 36822304)
- [sodium arsenite results in increased abundance of Arsenic] which results in increased detection of oxidative stress, in Aorta (PMID 35598369)
- [sodium arsenite results in increased abundance of Arsenic] which results in increased detection of oxidative stress, in Liver (PMID 38229313)
- [sodium arsenite results in increased abundance of Arsenic] which results in increased detection of oxidative stress, in Prostate (PMID 38909693)
- [[sodium arsenite results in increased abundance of Arsenic] which results in increased detection of oxidative stress] which results in decreased abundance of Glutathione, in Liver (PMID 38229313)
